Possible Homo sapiens genes, matched automatically to the figure's text: APC, CTNNB1, SOX6, CCND1

Caption: Molecular mechanisms by which ANTXR1 regulates γ-globin expression via the Wnt/β-catenin signaling pathway. The interaction of ANTXR1 with LRP6 may inhibit the activity of the β-catenin destructive complex consisting of Axin, APC, and Gsk3 via Frizzled. β-Catenin is then free to translocate to the nucleus where it binds to the TCF/LEF transcription factors, thereby promoting the transcription of target gene c-Jun, which, in turn, activates the expression of SOX6, a repressor of γ-globin genes, thereby inhibiting the expression of γ-globin genes.
Paper: Transmembrane Protein ANTXR1 Regulates γ-Globin Expression by Targeting the Wnt/β-Catenin Signaling Pathway. Tingting Jin, et al. J Immunol Res. 2022;2022:8440422. PMC9356848, F7
Pathway figure: Transmembrane Protein ANTXR1 Regulates Gamma-Globin Expression by Targeting the Wnt/Beta-Catenin Signaling Pathway
